methylene bromide
Macaca fascicularis, Comparative Toxicogenomics Database, MeSH C027947

Interactions in context:
- GSTT1 protein results in increased metabolism of methylene bromide (PMID 30169019)
- GSTT2 protein results in increased metabolism of methylene bromide (PMID 30169019)
